MNXR160844: Phospholipase A2 (20:5(5Z,8Z,11Z,14Z,17Z)/14:0) (PA)

Reaction: 1-(5Z,8Z,11Z,14Z,17Z)-Eicosapentaenoyl-sn-glycerol-3-phosphate (MNXM1091660) + tetradecanoate (MNXM314) = 1-5,8,11,14,17-eicosapentaenoyl-2-tetradecanoyl-sn-glycerol-3-phosphate (MNXM1093572) + H2O (WATER)
Not balanced or not checked.
Compounds:
- 1-(5Z,8Z,11Z,14Z,17Z)-Eicosapentaenoyl-sn-glycerol-3-phosphate (MNXM1091660; biggM:1eicos58111417eg3p)
- tetradecanoate (MNXM314; chebi:30807), C14H27O2, charge -1, SMILES CCCCCCCCCCCCCC(=O)[O-]
- 1-5,8,11,14,17-eicosapentaenoyl-2-tetradecanoyl-sn-glycerol-3-phosphate (MNXM1093572; biggM:pa205n3140)
- H2O (WATER; mnx:WATER), H2O, charge 0, SMILES [H]O[H]

The same reaction in each source database:
- BiGG PLA2PA_EPA_MYRS_c (Phospholipase A2 (20:5(5Z,8Z,11Z,14Z,17Z)/14:0) (PA)): H+ + Tetradecanoate (n-C14:0) + 1-(5Z,8Z,11Z,14Z,17Z)-Eicosapentaenoyl-sn-glycerol-3-phosphate = H2O H2O + 1-5,8,11,14,17-eicosapentaenoyl-2-tetradecanoyl-sn-glycerol-3-phosphate
